Regulon: ScrR regulon
Species: Streptococcus dysgalactiae subsp. equisimilis GGS_124
Database: RegPrecise 3
Biological process: Sucrose utilization
Effector: Sucrose-6-phosphate
Regulator family: LacI
Regulator locus tag: SDEG_1873
Regulog: ScrR - Streptococcaceae
Regulator type: Transcription factor
Regulation mode: repressor
Size: 4 genes in 2 operons
Method: comparative genomics reconstruction; positions are relative to the first gene's start codon

Regulated operons:
- scrB-scrR. Site: TATGTCAAGCGTTTGACATA at -110 (score 6.8). Genes: scrB (SDEG_1872): Sucrose-6-phosphate hydrolase (EC 3.2.1.26); scrR (SDEG_1873): Sucrose utilization regulator ScrR, LacI family.
- scrA-scrK. Site: TATGTCAAACGCTTGACATA at -152 (score 6.8). Genes: scrA (SDEG_1871): Sucrose-specific PTS system, EIIABC component (EC 2.7.1.69); scrK (SDEG_1870): Fructokinase (EC 2.7.1.4).
